A compound

## Properties
  Formula: C12H19N3O8S
  Exact mass: 365.0893
  Mol weight: 365.36

## Reactions
  2-(S-Glutathionyl)acetyl chloride + H2O <=> this compound (R07097)
  2-(S-Glutathionyl)acetyl glutathione + H2O <=> this compound + Glutathione (R07124)

## Pathways
  Metabolism of xenobiotics by cytochrome P450 (map00980)

The compound described above: 2-S-Glutathionyl acetate
KEGG compound C14862
Also called: S-(Carboxymethyl)glutathione

## Cross-references
  CAS: 10463-61-3
  PubChem: 17395860
  NIKKAJI: J638.833G
